An enzyme

Reaction
* methanol + NAD+ = formaldehyde + NADH + H+

Reactions in KEGG
* Methanol + NAD+ <=> Formaldehyde + NADH + H+ (R00605)

Substrates
* methanol; NAD+

Products
* formaldehyde; NADH; H+

Pathways
* Methane metabolism (map00680)
* Metabolic pathways (map01100)
* Microbial metabolism in diverse environments (map01120)

Name of this enzyme: methanol dehydrogenase
EC 1.1.1.244
Class: Oxidoreductases > Acting on the CH-OH group of donors > With NAD+ or NADP+ as acceptor
Systematic name: methanol:NAD+ oxidoreductase

Orthologs
* methanol dehydrogenase (mdh, K00093)

History
* EC 1.1.1.244 created 1992

References
* Arfman N et al. Methanol metabolism in thermotolerant methylotrophic Bacillus strains involving a novel catabolic NAD-dependent methanol dehydrogenase as a key enzyme. Arch Microbiol 152:280-8 (1989) PMID:2673121
